Organism: Homo sapiens

Components:
the complex Casein kinase II complex, CSNK2A1-CNSK2A2 variant (CPX-2437)
PCGF5 (Polycomb group RING finger protein 5, UniProt Q86SE9)
RYBP (RING1 and YY1-binding protein, UniProt Q8N488)
AUTS2 (Autism susceptibility gene 2 protein, UniProt Q8WXX7)
RNF2 (E3 ubiquitin-protein ligase RING2, UniProt Q99496)

All protein subunits: AUTS2, CSNK2A1, CSNK2A2, CSNK2B, PCGF5, RNF2, RYBP
EC: 2.7.11.1
Rhea reactions: RHEA:17989, RHEA:46608
PDB structures: 3IXS
Evidence: biological system reconstruction evidence based on inference from background scientific knowledge used in manual assertion (ECO:0005547)
References: PMID 25519132, PMID 35431798, PMID 22325352, PMID 33202645

Complex: Non-canonical polycomb repressive complex 1.5, RING2-RYBP-CKIIA1-A2 variant
Complex Portal accession: CPX-7588
Also called: Non-canonical PRC1 complex; ncPRC1.4 complex

Acts as a transcriptional activator. Lacks ubiquitin ligase activity due to the inhibitory phosphorylation of RNF2 at serine 168 by casein kinase 2. The neuronal transcription factor AUTS2, recruits the EP300 transcriptional co-activator to promote gene activation.

Properties: The RNF2 and PCGF component associate through extensive contacts between partially hydrophilic surfaces of their RING fingers, forming a heterodimeric RING ubiquitin ligase.

Gene Ontology: positive regulation of DNA-templated transcription (GO:0045893); chromatin (GO:0000785); heterochromatin formation (GO:0031507); PRC1 complex (GO:0035102)